Organism: Homo sapiens
Source: PhosphoSitePlus disease-associated sites

Proteins with increased modification (2):
- EPB41 (erythrocyte membrane protein band 4.1): Y13-p increased; PMID 20206558
- SPTA1 (spectrin alpha, erythrocytic 1): Y1499-p increased; Y548-p increased; Y422-p increased; PMID 20206558

Disease: sickle-cell anaemia
